Possible Homo sapiens genes, matched automatically to the figure's text: TGFBR1, TRAF6, TF, PLAU, PLAT

Caption: TGF-β can signal through both the classical pathway and the non-canonical pathway. Signaling through the classical pathway is initiated upon binding of ligand to the type II TGF-β receptor (TGF-βRII). The type II receptor is autophosphorylated, and recruits and transphosphorylates a type I receptor (TGF-βRI). The activated type I receptor in turn phosphorylates and activates a receptor-Smad (R-Smad). The R-Smad then binds the common co-Smad and translocates to the nucleus. Once in the nucleus, it binds transcriptional co-factors and forms an activated transcriptional complex capable of inducing transcription of profibrotic genes. In the non-canonical pathway, TRAF6 associates with the type-I TGF-β receptor (TGF-βRI). It recruits and activates TGF-β associated kinase-1 (TAK1), which in turn activates p38MAPK. The p38MAPK is able to activate an R-Smad independent of TGF-β receptor kinase activity. Alternatively, p38MAK can initiate a signaling cascade resulting in altered transcription through other mediators that lead to enhanced matrix degradation.
Paper: The Pathogenesis of Aortopathy in Marfan Syndrome and Related Diseases. Jeffrey A. Jones, et al. Curr Cardiol Rep. ;12(2):99-107. PMC4426861, F1
Pathway figure: Pathogenesis of Aortopathy in Marfan Syndrome and Related Diseases
